bexagliflozin
Rattus norvegicus, Comparative Toxicogenomics Database, MeSH C000705992

Effects on cell and tissue processes:
- [[bexagliflozin affects glucose metabolic process] which affects glucose homeostasis] which results in decreased abundance of Blood Glucose, in Blood (PMID 21215314)
